Reaction: D-Xylulose 5-phosphate + D-Erythrose <-> D-Glyceraldehyde 3-phosphate + D-Fructose (SABIO-RK)
MetaNetX Reaction: MNXR129790

Escherichia coli: transketolase (EC 2.2.1.1), tktA (P27302). Source: Transketolase A of Escherichia coli K12. Purification and properties of the enzyme from recombinant strains (PMID 7607225).
  D-Xylulose 5-phosphate + D-Erythrose => D-Fructose + D-Glyceraldehyde 3-phosphate; rate law Michaelis-Menten; recombinant; pH 8.5, 30 °C; Km(D-Erythrose) 0.15 M, Vmax 0.00125 katal g^-1